Curated chemical-gene interactions, Comparative Toxicogenomics Database (part 4 of 5)
Organism: Homo sapiens

- the compound results in increased apoptotic process, in Endometrium, Cell Line, Tumor (PMID 32751388)
- the compound results in increased apoptotic process, in Stomach, Cell Line, Tumor (PMID 31349651, 31699976)
- the compound results in increased apoptotic process, in Pluripotent Stem Cells, Cells, Cultured, Neurons (PMID 32733202)
- the compound results in increased apoptotic process, in Ovary, Cell Line, Tumor (PMID 36810933)
- [the compound results in increased apoptotic process] which results in increased cleavage of CASP3 protein, in Pancreatic Ducts, Cell Line, Tumor (PMID 32992648)
- [the compound results in increased apoptotic process] which results in increased cleavage of CASP3 protein, in Pluripotent Stem Cells, Cells, Cultured, Neurons (PMID 32733202)
- [HMOX1 protein affects the susceptibility to the compound] which affects apoptotic process, in Umbilical Arteries, Myocytes, Smooth Muscle (PMID 30349652)
- [Lipopolysaccharides co-treated with the compound] results in increased apoptotic process, in THP-1 Cells (PMID 30796934)
- [tin protoporphyrin IX co-treated with the compound] results in increased apoptotic process, in Umbilical Arteries, Myocytes, Smooth Muscle (PMID 30349652)
- XIAP protein inhibits the reaction [the compound results in increased apoptotic process], in Stomach, Cell Line, Tumor (PMID 31699976)
- the compound affects ATP metabolic process, in Stomach, Cell Line, Tumor (PMID 31699976)
- the compound affects ATP metabolic process, in Ovary, Cell Line, Tumor, Mitochondria (PMID 36810933)
- [the compound affects ATP metabolic process] which results in decreased abundance of Adenosine Triphosphate, in Stomach, Cell Line, Tumor (PMID 31699976)
- [the compound affects ATP metabolic process] which results in decreased abundance of Adenosine Triphosphate, in Ovary, Cell Line, Tumor, Mitochondria (PMID 36810933)
- the compound results in increased autophagosome assembly, in Endometrium, Cell Line, Tumor (PMID 32751388)
- 3-methyladenine inhibits the reaction [the compound results in increased autophagy], in Placenta, Trophoblasts, Cell Line, Transformed (PMID 34302491)
- 3-methyladenine inhibits the reaction [[the compound results in increased autophagy] which results in increased protein lipidation], in Placenta, Trophoblasts, Cell Line, Transformed (PMID 34302491)
- the compound results in increased autophagy, in Placenta, Trophoblasts, Cell Line, Transformed (PMID 34302491)
- the compound results in increased autophagy, in Brain, Tumor Cells, Cultured (PMID 38583854)
- [the compound results in increased autophagy] which results in increased protein lipidation, in Placenta, Trophoblasts, Cell Line, Transformed (PMID 34302491)
- [PSEN1 protein affects the susceptibility to the compound] which affects autophagy, in Cerebral Cortex, Neurons, Mitochondria (PMID 33096116)
- the compound affects the reaction [[Potassium Chloride results in increased calcium channel activity] which results in increased abundance of Calcium], in Pluripotent Stem Cells, Cells, Cultured, Neurons, Cytosol (PMID 32733202)
- the compound affects the reaction [[Potassium Chloride results in increased calcium channel activity] which results in increased uptake of Calcium], in Pluripotent Stem Cells, Cells, Cultured, Neurons (PMID 32733202)
- [the compound results in increased activity of TRPV1 protein] which results in increased calcium ion import, in HEK293 Cells (PMID 31096838)
- [[the compound results in increased activity of TRPV1 protein] which results in increased calcium ion import] which results in increased uptake of Calcium, in HEK293 Cells (PMID 31096838)
- [the compound results in increased activity of TRPV2 protein] which results in increased calcium ion import, in HEK293 Cells (PMID 31096838)
- [[the compound results in increased activity of TRPV2 protein] which results in increased calcium ion import] which results in increased uptake of Calcium, in HEK293 Cells (PMID 31096838)
- capsazepine inhibits the reaction [[[the compound results in increased activity of TRPV1 protein] which results in increased calcium ion import] which results in increased uptake of Calcium], in HEK293 Cells (PMID 31096838)
- [the compound affects the activity of TRPV4 protein] which affects calcium ion transport, in Cell Line, Tumor (PMID 33629929)
- the compound inhibits the reaction [CXCL12 protein results in increased cell chemotaxis], in Plasma Cells, Cell Line, Tumor (PMID 27769052)
- the compound inhibits the reaction [PPIA protein results in increased cell chemotaxis], in Plasma Cells, Cell Line, Tumor (PMID 27769052)
- the compound results in decreased cell chemotaxis, in Mammary Glands, Human, Cell Line, Tumor (PMID 24910342)
- the compound results in decreased cell chemotaxis, in Epithelial Cells, Cell Line, Tumor (PMID 33244087)
- the compound results in increased cell chemotaxis, in Prostate, Tumor Cells, Cultured, Fibroblasts (PMID 31991773)
- the compound results in increased cell chemotaxis, in Bone and Bones, Cell Line, Tumor (PMID 32656944)
- carfilzomib promotes the reaction [[Dronabinol co-treated with the compound] promotes the reaction [CXCL12 protein results in increased cell chemotaxis]], in Plasma Cells, Cell Line, Tumor (PMID 27769052)
- carfilzomib promotes the reaction [[Dronabinol co-treated with the compound] promotes the reaction [PPIA protein results in increased cell chemotaxis]], in Plasma Cells, Cell Line, Tumor (PMID 27769052)
- [Dronabinol co-treated with the compound] inhibits the reaction [CXCL12 protein results in increased cell chemotaxis], in Plasma Cells, Cell Line, Tumor (PMID 27769052)
- [Dronabinol co-treated with the compound] inhibits the reaction [PPIA protein results in increased cell chemotaxis], in Plasma Cells, Cell Line, Tumor (PMID 27769052)
- [Dronabinol co-treated with the compound] promotes the reaction [carfilzomib inhibits the reaction [CXCL12 protein results in increased cell chemotaxis]], in Plasma Cells, Cell Line, Tumor (PMID 27769052)
- [Dronabinol co-treated with the compound] promotes the reaction [carfilzomib inhibits the reaction [PPIA protein results in increased cell chemotaxis]], in Plasma Cells, Cell Line, Tumor (PMID 27769052)
- [Dronabinol co-treated with the compound] promotes the reaction [PPIA protein results in increased cell chemotaxis], in Plasma Cells, Cell Line, Tumor (PMID 27769052)
- [SR 144528 co-treated with the compound] results in decreased cell chemotaxis, in Mammary Glands, Human, Cell Line, Tumor (PMID 24910342)
- [the compound results in decreased cellular response to amyloid-beta] which results in decreased cell death, in Neurons, Cell Line, Tumor (PMID 31104297)
- [[the compound results in decreased cellular response to amyloid-beta] which results in decreased cell death] which results in increased degradation of APP protein, in Neurons, Cell Line, Tumor (PMID 31104297)
- the compound inhibits the reaction [[Medroxyprogesterone Acetate co-treated with Cyclic AMP] results in increased cell differentiation], in Endometrium, Stromal Cells, Cell Line, Transformed (PMID 31953017)
- the compound inhibits the reaction [[[[Medroxyprogesterone Acetate co-treated with Cyclic AMP] results in increased cell differentiation] which affects estradiol secretion] which results in increased secretion of Estradiol], in Decidua, Stromal Cells (PMID 31953017)
- the compound inhibits the reaction [[[Medroxyprogesterone Acetate co-treated with Cyclic AMP] results in increased cell differentiation] which results in increased expression of CYP19A1 mRNA], in Decidua, Stromal Cells (PMID 31953017)
- the compound inhibits the reaction [[[Medroxyprogesterone Acetate co-treated with Cyclic AMP] results in increased cell differentiation] which results in increased expression of FOXO1 mRNA], in Decidua, Stromal Cells (PMID 31953017)
- the compound inhibits the reaction [[[Medroxyprogesterone Acetate co-treated with Cyclic AMP] results in increased cell differentiation] which results in increased expression of IGFBP1 mRNA], in Decidua, Stromal Cells (PMID 31953017)
- the compound inhibits the reaction [[[Medroxyprogesterone Acetate co-treated with Cyclic AMP] results in increased cell differentiation] which results in increased expression of PRL mRNA], in Decidua, Stromal Cells (PMID 31953017)
- the compound promotes the reaction [Cisplatin results in decreased cell growth], in Epithelial Cells, Cell Line, Tumor (PMID 33244087)
- the compound results in decreased cell growth, in Epithelial Cells, Cell Line, Tumor (PMID 33244087)
- Cisplatin promotes the reaction [the compound results in decreased cell growth], in Epithelial Cells, Cell Line, Tumor (PMID 33244087)
- [HMOX1 protein affects the susceptibility to the compound] which affects cell growth, in Umbilical Arteries, Myocytes, Smooth Muscle (PMID 30349652)
- the compound results in decreased cell migration, in Epithelial Cells, Cell Line, Tumor (PMID 33244087)
- [ID1 protein affects the susceptibility to the compound] which affects cell migration, in Lung (PMID 24910342)
- 2-chloro-5-nitrobenzanilide inhibits the reaction [the compound results in decreased cell population proliferation], in Lung, Tumor Cells, Cultured (PMID 23220503)
- 2-chloro-5-nitrobenzanilide inhibits the reaction [the compound results in decreased cell population proliferation], in Lung, Cell Line, Tumor (PMID 23220503)
- 2-chloro-5-nitrobenzanilide promotes the reaction [N-(2-cyclohexyloxy-4-nitrophenyl)methanesulfonamide inhibits the reaction [the compound results in decreased cell population proliferation]], in Lung, Tumor Cells, Cultured (PMID 23220503)
- 2-chloro-5-nitrobenzanilide promotes the reaction [N-(2-cyclohexyloxy-4-nitrophenyl)methanesulfonamide inhibits the reaction [the compound results in decreased cell population proliferation]], in Lung, Cell Line, Tumor (PMID 23220503)
- [the compound co-treated with Dronabinol] results in decreased cell population proliferation, in A549 Cells (PMID 32049991)
- [the compound co-treated with Dronabinol] results in decreased cell population proliferation, in Lung, Cell Line, Tumor (PMID 32049991)
- the compound inhibits the reaction [[PDGFB protein binds to PDGFB protein] which results in increased cell population proliferation], in Umbilical Arteries, Myocytes, Smooth Muscle (PMID 30349652)
- the compound results in decreased cell population proliferation, in Lung, Tumor Cells, Cultured (PMID 23220503)
- the compound results in decreased cell population proliferation, in Lung, Cell Line, Tumor (PMID 23220503, 32049991)
- the compound results in decreased cell population proliferation, in Umbilical Arteries, Myocytes, Smooth Muscle (PMID 30349652)
- the compound results in decreased cell population proliferation, in HT29 Cells (PMID 32752303)
- the compound results in decreased cell population proliferation, in A549 Cells (PMID 32049991)
- the compound results in decreased cell population proliferation, in Stomach, Cell Line, Tumor (PMID 31699976)
- the compound results in decreased cell population proliferation, in Ovary, Cell Line, Tumor (PMID 36810933)
- HMOX1 protein affects the reaction [the compound results in decreased cell population proliferation], in Umbilical Arteries, Myocytes, Smooth Muscle (PMID 30349652)
- LAIR1 protein affects the reaction [the compound results in decreased cell population proliferation], in Ovary, Cell Line, Tumor (PMID 36810933)
- N-(2-cyclohexyloxy-4-nitrophenyl)methanesulfonamide inhibits the reaction [the compound results in decreased cell population proliferation], in Lung, Tumor Cells, Cultured (PMID 23220503)
- N-(2-cyclohexyloxy-4-nitrophenyl)methanesulfonamide inhibits the reaction [the compound results in decreased cell population proliferation], in Lung, Cell Line, Tumor (PMID 23220503)
- N-(2-cyclohexyloxy-4-nitrophenyl)methanesulfonamide promotes the reaction [2-chloro-5-nitrobenzanilide inhibits the reaction [the compound results in decreased cell population proliferation]], in Lung, Tumor Cells, Cultured (PMID 23220503)
- N-(2-cyclohexyloxy-4-nitrophenyl)methanesulfonamide promotes the reaction [2-chloro-5-nitrobenzanilide inhibits the reaction [the compound results in decreased cell population proliferation]], in Lung, Cell Line, Tumor (PMID 23220503)
- Pertussis Toxin inhibits the reaction [[the compound co-treated with Dronabinol] results in decreased cell population proliferation], in A549 Cells (PMID 32049991)
- Pertussis Toxin inhibits the reaction [[the compound co-treated with Dronabinol] results in decreased cell population proliferation], in Lung, Cell Line, Tumor (PMID 32049991)
- Pertussis Toxin inhibits the reaction [the compound results in decreased cell population proliferation], in A549 Cells (PMID 32049991)
- Pertussis Toxin inhibits the reaction [the compound results in decreased cell population proliferation], in Lung, Cell Line, Tumor (PMID 32049991)
- PPARG mutant form inhibits the reaction [the compound results in decreased cell population proliferation], in Lung, Cell Line, Tumor (PMID 23220503)
- PTGS2 mutant form inhibits the reaction [the compound results in decreased cell population proliferation], in Lung, Cell Line, Tumor (PMID 23220503)
- the compound affects cellular calcium ion homeostasis, in Endometrium, Cell Line, Tumor (PMID 29441458)
- iodoresiniferatoxin inhibits the reaction [the compound affects cellular calcium ion homeostasis], in Endometrium, Cell Line, Tumor (PMID 29441458)
- 3-methyladenine inhibits the reaction [the compound results in decreased cellular metabolic process], in Placenta, Trophoblasts, Cell Line, Transformed (PMID 34302491)
- Acetylcysteine affects the reaction [the compound affects cellular metabolic process], in Human Umbilical Vein Endothelial Cells (PMID 32708634)
- Acetylcysteine inhibits the reaction [the compound results in decreased cellular metabolic process], in Ovary, Cell Line, Tumor (PMID 36810933)
- alpha-Tocopherol inhibits the reaction [the compound results in decreased cellular metabolic process], in Mammary Glands, Human, Cell Line, Tumor (PMID 24910342)
- bafilomycin A1 affects the reaction [the compound affects cellular metabolic process], in Human Umbilical Vein Endothelial Cells (PMID 32708634)
- bafilomycin A1 inhibits the reaction [the compound results in increased cellular metabolic process], in Adipose Tissue, Mesenchymal Stem Cells, Cells, Cultured (PMID 33076330)
- the compound affects cellular metabolic process, in Human Umbilical Vein Endothelial Cells (PMID 32708634)
- [the compound co-treated with Doxorubicin] results in decreased cellular metabolic process, in Jurkat Cells (PMID 28392768)
- [the compound co-treated with Gemcitabine] promotes the reaction [[Oxygen co-treated with Ozone] results in decreased cellular metabolic process], in Pancreatic Ducts, Cell Line, Tumor (PMID 32992648)
- [the compound co-treated with Paclitaxel] promotes the reaction [[Oxygen co-treated with Ozone] results in decreased cellular metabolic process], in Pancreatic Ducts, Cell Line, Tumor (PMID 32992648)
- the compound metabolite results in decreased cellular metabolic process, in Sertoli Cells, Cells, Cultured (PMID 34871667)
- the compound promotes the reaction [Cisplatin results in decreased cellular metabolic process], in Epithelial Cells, Cell Line, Tumor (PMID 33244087)
- the compound promotes the reaction [Cisplatin results in decreased cellular metabolic process], in Endometrium, Cell Line, Tumor (PMID 32751388)
- the compound promotes the reaction [Fluorouracil results in decreased cellular metabolic process], in Epithelial Cells, Cell Line, Tumor (PMID 33244087)
- the compound promotes the reaction [Gemcitabine results in decreased cellular metabolic process], in Pancreatic Ducts, Cell Line, Tumor (PMID 32992648)
- the compound promotes the reaction [[Oxygen co-treated with Ozone] results in decreased cellular metabolic process], in Pancreatic Ducts, Cell Line, Tumor (PMID 32992648)
- the compound promotes the reaction [Paclitaxel results in decreased cellular metabolic process], in Epithelial Cells, Cell Line, Tumor (PMID 33244087)
- the compound promotes the reaction [Paclitaxel results in decreased cellular metabolic process], in Pancreatic Ducts, Cell Line, Tumor (PMID 32992648)
- the compound results in decreased cellular metabolic process, in Mammary Glands, Human, Cell Line, Tumor (PMID 24910342)
- the compound results in decreased cellular metabolic process, in HT29 Cells (PMID 32752303)
- the compound results in decreased cellular metabolic process, in Prostate, Cell Line, Tumor (PMID 31991773)
- the compound results in decreased cellular metabolic process, in Prostate, Cell Line (PMID 31991773)
- the compound results in decreased cellular metabolic process, in Prostate, Tumor Cells, Cultured, Fibroblasts (PMID 31991773)
- the compound results in decreased cellular metabolic process, in Prostate, Cells, Cultured, Fibroblasts (PMID 31991773)
- the compound results in decreased cellular metabolic process, in Jurkat Cells (PMID 28392768)
- the compound results in decreased cellular metabolic process, in Endometrium, Cell Line, Tumor (PMID 29441458, 32751388)
- the compound results in decreased cellular metabolic process, in Brain, Cell Line, Tumor (PMID 26504004, 39828184)
- the compound results in decreased cellular metabolic process, in Epithelial Cells, Cell Line, Tumor (PMID 33244087)
- the compound results in decreased cellular metabolic process, in Pancreatic Ducts, Cell Line, Tumor (PMID 32992648)
- the compound results in decreased cellular metabolic process, in Stomach, Cell Line, Tumor (PMID 31349651, 31699976)
- the compound results in decreased cellular metabolic process, in Placenta, Trophoblasts, Cell Line, Transformed (PMID 34302491)
- the compound results in decreased cellular metabolic process, in Placenta, Trophoblasts, Cell Line, Tumor (PMID 34302491)
- the compound results in decreased cellular metabolic process, in Sertoli Cells, Cells, Cultured (PMID 34871667)
- the compound results in decreased cellular metabolic process, in Ovary, Cell Line, Tumor (PMID 36810933)
- the compound results in decreased cellular metabolic process, in Neurons, Cell Line, Tumor (PMID 39828184)
- the compound results in decreased cellular metabolic process, in Pluripotent Stem Cells, Hepatocytes, Cells, Cultured (PMID 39233107)
- the compound results in increased cellular metabolic process, in Adipose Tissue, Mesenchymal Stem Cells, Cells, Cultured (PMID 33076330)
- Chloroquine inhibits the reaction [the compound results in decreased cellular metabolic process], in Epithelial Cells, Cell Line, Tumor (PMID 33244087)
- [Cisplatin co-treated with the compound] results in decreased cellular metabolic process, in Neurons, Cell Line, Tumor (PMID 39828184)
- Cisplatin inhibits the reaction [the compound results in decreased cellular metabolic process], in Brain, Cell Line, Tumor (PMID 39828184)
- Cisplatin promotes the reaction [the compound results in decreased cellular metabolic process], in Endometrium, Cell Line, Tumor (PMID 32751388)
- [Doxorubicin co-treated with the compound] results in decreased cellular metabolic process, in Endometrium, Cell Line, Tumor (PMID 32751388)
- [Dronabinol co-treated with the compound] results in increased cellular metabolic process, in THP-1 Cells (PMID 32244040)
- Gemcitabine promotes the reaction [the compound promotes the reaction [[Oxygen co-treated with Ozone] results in decreased cellular metabolic process]], in Pancreatic Ducts, Cell Line, Tumor (PMID 32992648)
- iodoresiniferatoxin inhibits the reaction [the compound results in decreased cellular metabolic process], in Endometrium, Cell Line, Tumor (PMID 29441458)
- NFE2L2 protein affects the reaction [the compound affects cellular metabolic process], in Human Umbilical Vein Endothelial Cells (PMID 32708634)
- Oxygen affects the reaction [the compound results in decreased cellular metabolic process], in Jurkat Cells (PMID 28392768)
- [Paclitaxel co-treated with the compound] results in decreased cellular metabolic process, in Endometrium, Cell Line, Tumor (PMID 32751388)
- Paclitaxel promotes the reaction [the compound promotes the reaction [[Oxygen co-treated with Ozone] results in decreased cellular metabolic process]], in Pancreatic Ducts, Cell Line, Tumor (PMID 32992648)
- [Rimonabant co-treated with the compound] results in decreased cellular metabolic process, in Mammary Glands, Human, Cell Line, Tumor (PMID 24910342)
- [SR 144528 co-treated with the compound] results in decreased cellular metabolic process, in Mammary Glands, Human, Cell Line, Tumor (PMID 24910342)
- tin protoporphyrin IX affects the reaction [the compound affects cellular metabolic process], in Human Umbilical Vein Endothelial Cells (PMID 32708634)
- tin protoporphyrin IX inhibits the reaction [bafilomycin A1 inhibits the reaction [the compound results in increased cellular metabolic process]], in Adipose Tissue, Mesenchymal Stem Cells, Cells, Cultured (PMID 33076330)
- TRPV2 protein promotes the reaction [the compound promotes the reaction [Cisplatin results in decreased cellular metabolic process]], in Endometrium, Cell Line, Tumor (PMID 32751388)
- TRPV2 protein promotes the reaction [the compound results in decreased cellular metabolic process], in Endometrium, Cell Line, Tumor (PMID 32751388)
- TRPV2 protein promotes the reaction [Cisplatin promotes the reaction [the compound results in decreased cellular metabolic process]], in Endometrium, Cell Line, Tumor (PMID 32751388)
- TRPV2 protein promotes the reaction [[Doxorubicin co-treated with the compound] results in decreased cellular metabolic process], in Endometrium, Cell Line, Tumor (PMID 32751388)
- [VER 155008 co-treated with tanespimycin] promotes the reaction [the compound results in decreased cellular metabolic process], in Brain, Cell Line, Tumor (PMID 26504004)
- VER 155008 promotes the reaction [the compound results in decreased cellular metabolic process], in Brain, Cell Line, Tumor (PMID 26504004)
- the compound results in decreased cellular respiration, in Stomach, Cell Line, Tumor (PMID 31699976)
- the compound results in decreased cellular respiration, in Ovary, Cell Line, Tumor, Mitochondria (PMID 36810933)
- the compound results in decreased cellular response to amyloid-beta, in Neurons, Cell Line, Tumor (PMID 31104297)
- the compound results in increased cellular response to DNA damage stimulus, in Hep G2 Cells (PMID 30341733)
- the compound results in increased cellular response to DNA damage stimulus, in Mouth, Cell Line, Tumor (PMID 30341733)
- the compound results in increased cellular response to DNA damage stimulus, in Pancreatic Ducts, Cell Line, Tumor (PMID 32992648)
- the compound affects cellular response to UV, in Keratinocytes (PMID 33540902)
- 3-methyladenine inhibits the reaction [the compound results in increased cysteine-type endopeptidase activity], in Placenta, Trophoblasts, Cell Line, Transformed (PMID 34302491)
- Camptothecin inhibits the reaction [the compound results in increased cysteine-type endopeptidase activity], in Placenta, Trophoblasts, Cell Line, Transformed (PMID 34302491)
- the compound results in increased cysteine-type endopeptidase activity, in Endometrium, Cell Line, Tumor (PMID 29441458)
- the compound results in increased cysteine-type endopeptidase activity, in Placenta, Trophoblasts, Cell Line, Transformed (PMID 34302491)
- the compound results in increased cysteine-type endopeptidase activity, in Placenta, Trophoblasts, Cell Line, Tumor (PMID 34302491)
- iodoresiniferatoxin inhibits the reaction [the compound results in increased cysteine-type endopeptidase activity], in Endometrium, Cell Line, Tumor (PMID 29441458)
- the compound results in increased cysteine-type endopeptidase activity involved in apoptotic process, in Stomach, Cell Line, Tumor (PMID 31699976)
- the compound results in increased cysteine-type peptidase activity, in Pluripotent Stem Cells, Hepatocytes, Cells, Cultured (PMID 39233107)
- the compound inhibits the reaction [[Medroxyprogesterone Acetate co-treated with Estradiol co-treated with Colforsin] results in increased decidualization], in Endometrium, Stromal Cells, Cells (PMID 31154070)
- the compound metabolite results in decreased DNA replication, in Sertoli Cells, Cells, Cultured (PMID 34871667)
- the compound results in decreased DNA replication, in Sertoli Cells, Cells, Cultured (PMID 34871667)
- the compound metabolite inhibits the reaction [TOP2A protein results in increased DNA topological change], in Eukaryotic Cells (PMID 29272108)
- the compound metabolite inhibits the reaction [TOP2B protein results in increased DNA topological change], in Eukaryotic Cells (PMID 29272108)
- Dithiothreitol inhibits the reaction [the compound metabolite inhibits the reaction [TOP2A protein results in increased DNA topological change]], in Eukaryotic Cells (PMID 29272108)
- potassium ferricyanide promotes the reaction [the compound metabolite inhibits the reaction [TOP2A protein results in increased DNA topological change]], in Eukaryotic Cells (PMID 29272108)
- the compound inhibits the reaction [[[Medroxyprogesterone Acetate co-treated with Cyclic AMP] affects estradiol secretion] which results in increased secretion of Estradiol], in Decidua, Stromal Cells (PMID 31953017)
- the compound results in increased ferroptosis, in Brain, Tumor Cells, Cultured (PMID 38583854)
- [the compound affects mitotic cell cycle process] which results in increased G0 to G1 transition, in Stomach, Cell Line, Tumor (PMID 31349651)
- [the compound affects mitotic cell cycle process] which results in increased G0 to G1 transition, in Ovary, Cell Line, Tumor (PMID 36810933)
- [the compound affects mitotic cell cycle process] which results in decreased G2/M transition of mitotic cell cycle, in Jurkat Cells (PMID 28392768)
- [the compound affects mitotic cell cycle process] which results in decreased G2/M transition of mitotic cell cycle, in Placenta, Trophoblasts, Cell Line, Transformed (PMID 34302491)
- [the compound affects mitotic cell cycle process] which results in decreased G2/M transition of mitotic cell cycle, in Placenta, Trophoblasts, Cell Line, Tumor (PMID 34302491)
- the compound affects glutathione metabolic process, in HT29 Cells (PMID 32752303)
- the compound affects glutathione metabolic process, in Pluripotent Stem Cells, Hepatocytes, Cells, Cultured (PMID 39233107)
- [the compound affects glutathione metabolic process] which results in decreased abundance of Glutathione, in HT29 Cells (PMID 32752303)
- [the compound affects glutathione metabolic process] which results in increased abundance of Glutathione, in Pluripotent Stem Cells, Hepatocytes, Cells, Cultured (PMID 39233107)
- the compound results in decreased glutathione peroxidase activity, in HT29 Cells (PMID 32752303)
- the compound results in decreased glycolytic process, in Ovary, Cell Line, Tumor (PMID 36810933)
- the compound results in decreased heterotypic cell-cell adhesion, in Placenta, Cell Line, Tumor (PMID 31154070)
- [the compound results in decreased trophoblast cell migration] which results in decreased heterotypic cell-cell adhesion, in Placenta, Cell Line, Tumor (PMID 31154070)
- [Dronabinol co-treated with the compound] results in decreased homotypic cell-cell adhesion, in A549 Cells (PMID 32049991)

Compound: Cannabidiol (MeSH D002185)
